UDP-N-acetylglucosamine pyrophosphorylase (EC 2.7.7.23): catalytic mechanism

The bifunctional enzyme GlmU is able to catalyse two steps in the pathway of bacterial cell wall synthesis: The C-terminal domain converts glucosamine-1-phosphate to N-acetyl glucosamine-1-phosphate using Acetyl CoA as the donor The N-terminal domain (this entry) utilises UTP to activate the N-acetyl glucosamine-1-phosphate forming UDP-acetyl-glucosamine and pyrophosphate. Interest in the processes catalysed by this enzyme stems from its potential as an antibiotic target.
Reference protein: Bifunctional protein GlmU, glmU (P0ACC7) of Escherichia coli (strain K12)
Reaction: N-acetyl-alpha-D-glucosamine 1-phosphate(2-) (CHEBI:57776) + hydron (CHEBI:15378) + UTP(4-) (CHEBI:46398) => diphosphate(3-) (CHEBI:33019) + UDP-N-acetyl-alpha-D-glucosamine(2-) (CHEBI:57705)

Mechanism proposal 1 (rating 3 of 3): The mechanism of the transfer of UDP to N acetylglucosamine-1-phosphate proceeds via nucleophilic attack from the phosphate oxygen of the phosphate moiety on the alpha phosphate producing a pentavalent phosphate transition state. This is stabilised by Mg2+ at the active site and Arg 18, and collapses to release the beta and gamma phosphates as pyrophosphate.
Step 1. The phosphate of N-acetyl-alpha-D-glucosamine 1-phosphate attacks the alpha phosphate of UTP. This releases diphosphate and forms the product.
Step 2. The diphosphate group is protonated. The proton may be sourced from the solvent.
Chemical components: inferred reaction step, overall product formed, bimolecular nucleophilic substitution, overall reactant used, proton transfer
References: Crystal structure of the bifunctional N-acetylglucosamine 1-phosphate uridyltransferase from Escherichia coli: a paradigm for the related pyrophosphorylase superfamily (PMID:10428949)

Catalytic residues:
- Arg18 (Arg18 in PDB 1hv9 chain B, CATH 3.90.550.10): electrostatic stabiliser
